Nfkbil1 (MGI:MGI:1340031)
Organism: Mus musculus
Type: Gene Ontology causal activity model

Annotated activities:
- NF-kappaB complex has DNA-binding transcription factor activity; part of canonical NF-kappaB signal transduction [PMID 22024480]
- Nfkbil1 has transcription regulator inhibitor activity; directly negatively regulates (-) DNA-binding transcription factor activity; occurs in nucleus; part of negative regulation of canonical NF-kappaB signal transduction [PMID 22024480]